Pathway figure: Schematic representation of the major pathways of ganglioside biosynthesis
Paper: Alterations in neuroblastoma ganglioside synthesis by induction of GD1b synthase by retinoic acid. S Hettmer, et al. Br J Cancer. 2004 Jul 19;91(2):389-397. PMC2409816, F1
Automatic matches of the figure's words to Homo sapiens gene names (unchecked): GAL, ST8SIA1, SAT2, B3GALT4

Caption: Schematic representation of the major pathways of ganglioside biosynthesis. (A) The monosialoganglioside GM3, derived from lactosylceramide, is the common precursor for both ‘a’ and ‘b’ pathway gangliosides. Each ganglioside species consists of a ceramide backbone (CER), and a carbohydrate chain (glc=glucose, gal=galactose, GalNAc=N-acetylgalactosamine) containing one or more sialic acid (SA) residues. ‘a’ and ‘b’ pathway gangliosides downstream of GD1b/GM1a synthase were designated complex ‘a’ (CaG) and complex ‘b’ (CbG) gangliosides, respectively. (B) Parallel steps in both pathways are catalysed by the same glycosyltransferases of the Golgi apparatus (): (1), GD3 synthase (α-2,8-sialyltransferase): (2), GM2/GD2 synthase (β-1,4-N-acetylgalactosaminyltransferase); (3), GD1b/GM1a synthase (β-1,3-galactosyltransferase); (4), GT1b/GD1a synthase (α-2,3-sialyltransferase); (5), GQ1b/GT1a synthase (α-2,8-sialyltransferase). For each enzyme, accession numbers according to the NCBI protein bank are included.
